MetaCyc pathway class: Ammonia Assimilation

ModelSEED biochemistry holds 4 reactions in this class.

Broader classes: L-glutamate Biosynthesis; L-glutamine Biosynthesis; Nitrogen Compound Metabolism; Proteinogenic Amino Acid Biosynthesis; Inorganic Nutrient Metabolism; Amino Acid Biosynthesis; Metabolic Clusters; Degradation/Utilization/Assimilation

Pathways whose reactions all fall in this class (9):
- ammonia assimilation cycle I (2 reactions)
- ammonia assimilation cycle II (2 reactions)
- ammonia assimilation cycle III (2 reactions)
- L-glutamate biosynthesis I (1 reactions)
- L-glutamate biosynthesis IV (1 reactions)
- L-glutamate biosynthesis V (1 reactions)
- L-glutamine biosynthesis I (1 reactions)
- L-glutamine degradation II (1 reactions)
- superpathway of ammonia assimilation (plants) (3 reactions)